# RAD53-ASF1 complex
Organism: Saccharomyces cerevisiae S288C
Complex Portal accession: CPX-1322
Assembly: Heterodimer

Role in recovery from the DNA damage checkpoint. ASF1 binds most of the free and unmodified RAD53 in the cell and this is required for complete dephosphorylation of Rad53 when the upstream DNA damage checkpoint signaling is turned off. Phosphorylation of RAD53 following DNA damage causes dissociation and frees RAD53 to undergo autophosphorylation and activation and to participate in double-strand break repair.

Gene Ontology: nucleus (GO:0005634); regulation of DNA repair (GO:0006282); negative regulation of DNA damage checkpoint (GO:2000002)

Components:
1. RAD53 (Serine/threonine-protein kinase RAD53, UniProt P22216), 1 copy
2. ASF1 (Histone chaperone ASF1, UniProt P32447), 1 copy

PDB structures: 2YGV
Evidence: physical interaction evidence used in manual assertion (ECO:0000353); intact:EBI-1370205
References: PMID 27222517